Pon2: innate immunity interactions
Curated in InnateDB. Organism: Mus musculus.

- Stat4 interacts with Pon2 (transcriptional regulation; Pon2 dna). chromatin immunoprecipitation array, CD4-positive helper T cell, PMID 19710469